Amino Acids, Peptides, and Proteins
Mus musculus, Comparative Toxicogenomics Database, MeSH D000602

Amino Acids, Peptides, and Proteins results in increased expression of protein:
- Ifng, Il6, Tnf (PMID 23458897)
- Bax, Grin2b (PMID 23313464)
- Cd69 (PMID 17009048)
- Mcpt1 (PMID 23352834)

Amino Acids, Peptides, and Proteins results in decreased expression of protein:
- Bcl2 (PMID 23313464)
- Il4 (PMID 23458897)

Amino Acids, Peptides, and Proteins results in increased expression of protein modified form:
- Mapk1, Mapk3 (PMID 17009048)

Amino Acids, Peptides, and Proteins results in increased expression of mRNA:
- Il2 (PMID 17009048)

Amino Acids, Peptides, and Proteins results in increased secretion of protein:
- Il2 (PMID 17009048)

Interactions in context:
- praeruptorin C inhibits the reaction [Amino Acids, Peptides, and Proteins results in increased expression of BAX protein] (PMID 23313464)
- praeruptorin C inhibits the reaction [Amino Acids, Peptides, and Proteins results in decreased expression of BCL2 protein] (PMID 23313464)
- sodium arsenite inhibits the reaction [Amino Acids, Peptides, and Proteins results in increased expression of CD69 protein] (PMID 17009048)
- praeruptorin C inhibits the reaction [Amino Acids, Peptides, and Proteins results in increased expression of GRIN2B protein] (PMID 23313464)
- catechol inhibits the reaction [Amino Acids, Peptides, and Proteins results in increased expression of IFNG protein] (PMID 3137358)
- hydroquinone inhibits the reaction [Amino Acids, Peptides, and Proteins results in increased expression of IFNG protein] (PMID 3137358)
- quinone inhibits the reaction [Amino Acids, Peptides, and Proteins results in increased expression of IFNG protein] (PMID 3137358)
- sodium arsenite inhibits the reaction [Amino Acids, Peptides, and Proteins results in increased expression of IL2 mRNA] (PMID 17009048)
- sodium arsenite inhibits the reaction [Amino Acids, Peptides, and Proteins results in increased secretion of IL2 protein] (PMID 17009048)
- perfluorooctanoic acid promotes the reaction [Amino Acids, Peptides, and Proteins results in increased expression of IL6 protein] (PMID 23458897)
- sodium arsenite inhibits the reaction [Amino Acids, Peptides, and Proteins results in increased expression of MAPK1 protein modified form] (PMID 17009048)
- sodium arsenite inhibits the reaction [Amino Acids, Peptides, and Proteins results in increased expression of MAPK3 protein modified form] (PMID 17009048)
- PER2 affects the uptake of Amino Acids, Peptides, and Proteins (PMID 15608650)
- SLC1A3 affects the uptake of Amino Acids, Peptides, and Proteins (PMID 15608650)
- SLC7A1 protein results in increased uptake of Amino Acids, Peptides, and Proteins (PMID 9761775)

Effects on cell and tissue processes:
- Cyclosporine inhibits the reaction [[Fructose co-treated with Amino Acids, Peptides, and Proteins] promotes the reaction [Acetaminophen results in increased apoptotic process]], in Hepatocytes, Cells, Cultured (PMID 15486922)
- [Fructose co-treated with Amino Acids, Peptides, and Proteins] promotes the reaction [Acetaminophen results in increased apoptotic process], in Hepatocytes, Cells, Cultured (PMID 15486922)
- Alprazolam inhibits the reaction [Amino Acids, Peptides, and Proteins results in increased cell population proliferation], in Spleen, T-Lymphocytes, Cells, Cultured (PMID 1624223)
- Amino Acids, Peptides, and Proteins results in increased cell population proliferation, in Spleen, T-Lymphocytes, Cells, Cultured (PMID 1624223)
- Amino Acids, Peptides, and Proteins results in increased cell population proliferation, in T-Lymphocytes, Cell Line (PMID 17328244)
- Aspirin inhibits the reaction [Amino Acids, Peptides, and Proteins results in increased cell population proliferation], in T-Lymphocytes, Cell Line (PMID 17328244)
- IL2RA protein inhibits the reaction [Alprazolam inhibits the reaction [Amino Acids, Peptides, and Proteins results in increased cell population proliferation]], in Spleen, T-Lymphocytes, Cells, Cultured (PMID 1624223)
- Phenylbutazone inhibits the reaction [Amino Acids, Peptides, and Proteins results in increased cell population proliferation], in T-Lymphocytes, Cell Line (PMID 17328244)
- [Dietary Carbohydrates deficiency co-treated with Amino Acids, Peptides, and Proteins] results in decreased lipid homeostasis, in Plasma (PMID 22771189)
- [[Dietary Carbohydrates deficiency co-treated with Amino Acids, Peptides, and Proteins] results in decreased lipid homeostasis] which results in increased abundance of Cholesterol, in Plasma (PMID 22771189)
- [[Dietary Carbohydrates deficiency co-treated with Amino Acids, Peptides, and Proteins] results in decreased lipid homeostasis] which results in increased abundance of Triglycerides, in Plasma (PMID 22771189)
- Amino Acids, Peptides, and Proteins results in increased lymphocyte activation, in Spleen (PMID 7558147)
- Amino Acids, Peptides, and Proteins results in increased lymphocyte activation, in Thymus Gland (PMID 7558147)
- Dopamine inhibits the reaction [Amino Acids, Peptides, and Proteins results in increased lymphocyte activation], in Spleen (PMID 7558147)
- Dopamine inhibits the reaction [Amino Acids, Peptides, and Proteins results in increased lymphocyte activation], in Thymus Gland (PMID 7558147)
- Epinephrine inhibits the reaction [Amino Acids, Peptides, and Proteins results in increased lymphocyte activation], in Spleen (PMID 7558147)
- Epinephrine inhibits the reaction [Amino Acids, Peptides, and Proteins results in increased lymphocyte activation], in Thymus Gland (PMID 7558147)
- Isoproterenol inhibits the reaction [Amino Acids, Peptides, and Proteins results in increased lymphocyte activation], in Spleen (PMID 7558147)
- Isoproterenol inhibits the reaction [Amino Acids, Peptides, and Proteins results in increased lymphocyte activation], in Thymus Gland (PMID 7558147)
- Norepinephrine inhibits the reaction [Amino Acids, Peptides, and Proteins results in increased lymphocyte activation], in Spleen (PMID 7558147)
- Norepinephrine inhibits the reaction [Amino Acids, Peptides, and Proteins results in increased lymphocyte activation], in Thymus Gland (PMID 7558147)
- Amino Acids, Peptides, and Proteins affects negative regulation of interleukin-2 production, in T-Lymphocytes, Cells, Cultured (PMID 17009048)
- sodium arsenite inhibits the reaction [Amino Acids, Peptides, and Proteins affects negative regulation of interleukin-2 production], in T-Lymphocytes, Cells, Cultured (PMID 17009048)
- Amino Acids, Peptides, and Proteins affects negative regulation of interleukin-4 production, in Liver (PMID 23458897)
- Amino Acids, Peptides, and Proteins affects positive regulation of cell population proliferation, in T-Lymphocytes, Cells, Cultured (PMID 17009048)
- sodium arsenite inhibits the reaction [Amino Acids, Peptides, and Proteins affects positive regulation of cell population proliferation], in T-Lymphocytes, Cells, Cultured (PMID 17009048)
- Amino Acids, Peptides, and Proteins affects positive regulation of interleukin-6 production, in Liver (PMID 23458897)
- perfluorooctanoic acid promotes the reaction [Amino Acids, Peptides, and Proteins affects positive regulation of interleukin-6 production], in Liver (PMID 23458897)
- [Dietary Carbohydrates deficiency co-treated with Amino Acids, Peptides, and Proteins] results in increased positive regulation of macrophage chemotaxis, in Plasma (PMID 22771189)
- 3,3',4,5'-tetrahydroxystilbene inhibits the reaction [Amino Acids, Peptides, and Proteins affects positive regulation of neuron death], in Hippocampus, Neurons, Cell Line (PMID 23712764)
- Amino Acids, Peptides, and Proteins affects positive regulation of neuron death, in Hippocampus, Neurons, Cell Line (PMID 23712764)
- 3,3',4,5'-tetrahydroxystilbene inhibits the reaction [Amino Acids, Peptides, and Proteins affects positive regulation of reactive oxygen species biosynthetic process], in Hippocampus, Neurons, Cell Line (PMID 23712764)
- Amino Acids, Peptides, and Proteins affects positive regulation of reactive oxygen species biosynthetic process, in Hippocampus, Neurons, Cell Line (PMID 23712764)
- Amino Acids, Peptides, and Proteins affects positive regulation of tumor necrosis factor production, in Liver (PMID 23458897)
- Amino Acids, Peptides, and Proteins affects positive regulation of type II interferon production, in Liver (PMID 23458897)
- Amino Acids, Peptides, and Proteins affects regulation of hypersensitivity (PMID 23352834)
- Amino Acids, Peptides, and Proteins affects regulation of immune response, in T-Lymphocytes, Cells, Cultured (PMID 17009048)
- sodium arsenite inhibits the reaction [Amino Acids, Peptides, and Proteins affects regulation of immune response], in T-Lymphocytes, Cells, Cultured (PMID 17009048)
- 3,3',4,5'-tetrahydroxystilbene inhibits the reaction [Amino Acids, Peptides, and Proteins affects response to oxidative stress], in Hippocampus, Neurons, Cell Line (PMID 23712764)
- Amino Acids, Peptides, and Proteins affects response to oxidative stress, in Hippocampus, Neurons, Cell Line (PMID 23712764)
- Amino Acids, Peptides, and Proteins results in increased T cell activation involved in immune response, in T-Lymphocytes, Cells, Cultured (PMID 17009048)
- sodium arsenite inhibits the reaction [Amino Acids, Peptides, and Proteins results in increased T cell activation involved in immune response], in T-Lymphocytes, Cells, Cultured (PMID 17009048)
